Lysine Metabolism in Mycobacterium tuberculosis H37Rv
Subsystem of iNJ661, a genome-scale metabolic model of Mycobacterium tuberculosis H37Rv. It holds 7 reactions and 7 genes.

- 2-Oxoglutarate + N-Succinyl-LL-2,6-diaminoheptanedioate ⇌ L-Glutamate + N-Succinyl-2-L-amino-6-oxoheptanedioate in the cytosol. Succinyldiaminopimelate transaminase (EC 2.6.1.17), encoded by dapC.
- H2O + N-Succinyl-LL-2,6-diaminoheptanedioate → LL-2,6-Diaminoheptanedioate + Succinate in the cytosol. Succinyl-diaminopimelate desuccinylase (EC 3.5.1.18), encoded by dapE.
- LL-2,6-Diaminoheptanedioate ⇌ Meso-2,6-Diaminoheptanedioate in the cytosol. Diaminopimelate epimerase (EC 5.1.1.7), encoded by dapF.
- Meso-2,6-Diaminoheptanedioate + H+ → CO2 + L-Lysine in the cytosol. Diaminopimelate decarboxylase (EC 4.1.1.20), encoded by lysA.
- L-Aspartate 4-semialdehyde + Pyruvate → 2,3-Dihydrodipicolinate + 2 H2O + H+ in the cytosol. Dihydrodipicolinate synthase, encoded by dapA.
- 2,3-Dihydrodipicolinate + H+ + NADPH → NADP+ + 2,3,4,5-Tetrahydrodipicolinate in the cytosol. Dihydrodipicolinate reductase (NADPH) (EC 1.3.1.26), encoded by dapB.
- H2O + Succinyl-CoA + 2,3,4,5-Tetrahydrodipicolinate → CoA + N-Succinyl-2-L-amino-6-oxoheptanedioate in the cytosol. Tetrahydrodipicolinate succinylase (EC 2.3.1.117), encoded by dapD.